# monoterpenyl-diphosphate pyrophosphohydrolase
KEGG reaction R08529

## Equation
(+)-Bornyl diphosphate + H2O <=> (+)-Borneol + Diphosphate

## Compounds
* H2O (C00001, H2O)
* Diphosphate (C00013, H4P2O7)
* (+)-Borneol (C01765, C10H18O)
* (+)-Bornyl diphosphate (C03190, C10H20O7P2)

## Substrate-product pairs
* (+)-Borneol / (+)-Bornyl diphosphate (RC00078)

## Pathways
* Monoterpenoid biosynthesis (map00902)
* Biosynthesis of secondary metabolites (map01110)

## Enzymes
* monoterpenyl-diphosphatase (EC 3.1.7.3)
